Proposed model of TGFB action in estrogen production in trophoblast cells
Transforming growth factor-beta inhibits aromatase gene transcription in human trophoblast cells via the Smad2 signaling pathway. Hong Zhou, et al. Reprod Biol Endocrinol. 2009;7:146-146. PMC2797513, F5

Proposed model of TGF-β action in estrogen production in trophoblast cells. TGF-β binds to its serine/threonine receptor complex (TβRII and ALK5) to activate Smad2. The phosphorylated Smad2 forms a complex with Smad4 and translocate to the nucleus, where the complex could interact with other transcription factors (TF) and co-repressors to inhibit aromatase gene transcription. TGF-β also decreases aromatase mRNA stability, which contributes to a decrease in aromatase mRNA levels. The decrease in aromatase mRNA may lead to a decrease in aromatase activity and thus estrogen biosynthesis in trophoblast cells.

Candidate Homo sapiens genes, from OCR of the figure and alias matching: TGFB1, TGFB3, TGFB2, TGFBR2, CYP19A1, SMAD4, TGFBR1, SMAD2
